Regulon: SahR regulon
Organism: Rhizobium etli CFN 42
Source: RegPrecise 3
Regulator type: Transcription factor
Regulation mode: repressor
Size: 5 genes in 4 operons
Method: comparative genomics reconstruction; positions are relative to the first gene's start codon
Biological process: Methionine metabolism
Effector: S-adenosylhomocysteine
Regulator family: ArsR
Regulator locus tag: RHE_CH02872
Regulog: SahR - Rhizobiales

Regulated operons:
- sahR-metF. Site: ACATAAAGATATCTTTATAT at -33 (score 7.1). Genes: sahR (RHE_CH02872): Transcriptional regulator of methionine metabolism, ArsR family; metF (RHE_CH02871): 5,10-methylenetetrahydrofolate reductase (EC 1.5.1.20).
- ahcY. Site: ATATAAAGACTTCTTTATAT at -122 (score 6.3). Genes: ahcY (RHE_CH00031): Adenosylhomocysteinase (EC 3.3.1.1).
- metK. Site: ATATAAAGATATATTTATGT at -94 (score 6.6). Genes: metK (RHE_CH00370): S-adenosylmethionine synthetase (EC 2.5.1.6).
- metH. Site: ACATAAAGATATCTTTATGT at -18 (score 6.9). Genes: metH (RHE_CH02901): 5-methyltetrahydrofolate--homocysteine methyltransferase (EC 2.1.1.13).
